taf1 (ZFIN:ZDB-GENE-030131-5576)
Organism: Danio rerio
Type: Gene Ontology causal activity model

Annotated activities:
- taf1 acts causally upstream of or within midbrain development [PMID 26637982]
- taf1 acts causally upstream of or within developmental growth [PMID 31341187]